A drug

Properties
  Formula: C22H26O6. H2O
  Exact mass: 404.1835
  Mol weight: 404.45

Efficacy
  Antidiabetic, SGLT-2 inhibitor

Targets
  SLC5A2 (SGLT2)

Metabolism
  Enzyme: CYP2C18, CYP4A11, CYP4F3

Class
  Antidiabetic agent
  DG02044  Hypoglycemic agent
  DG01794  SGLT2 inhibitor
  Metabolizing enzyme substrate
  DG02977  CYP2C18 substrate
  DG02978  CYP4A11 substrate
  DG02979  CYP4F3 substrate

This drug is Tofogliflozin (USAN).
KEGG drug D09978
Also called: Tofogliflozin hydrate (JAN); Apleway (TN); Deberza (TN)

Classification
  Therapeutic category of drugs in Japan > 3  Agents affecting metabolism > 39  Other agents affecting metabolism > 396  Antidiabetic agents > 3969  Others
  Drug groups > Antidiabetic agent > DG02044  Hypoglycemic agent > DG01794  SGLT2 inhibitor
  Drug groups > Metabolizing enzyme substrate > DG02977  CYP2C18 substrate
  Drug groups > Metabolizing enzyme substrate > DG02978  CYP4A11 substrate
  Drug groups > Metabolizing enzyme substrate > DG02979  CYP4F3 substrate
  Target-based classification of drugs > Transporters > Solute carrier family > SLC5 > SLC5A2 (SGLT2)
  New drug approvals in Japan [br08318.html] > Drugs with new active ingredients
  New drug approvals in the USA, Europe and Japan [br08328.html] > Approval dates by FDA, EMA and PMDA
  Drug metabolizing enzymes and transporters [br08309.html] > Drug metabolizing enzymes

Comment
  Phlorizin derivative
  Treatment of diabetes mellitus
  Therapeutic category: 3969
  Product: D09978<JP>

Cross-references
  CAS: 1201913-82-7
  PubChem: 135626699
  LigandBox: D09978
